# aklavinone:NADP+ 7-oxidoreductase
KEGG reaction R06682

## Equation
Aklaviketone + NADPH + H+ <=> Aklavinone + NADP+

## Compounds
- NADPH (C00005, C21H30N7O17P3)
- NADP+ (C00006, C21H29N7O17P3)
- H+ (C00080, H)
- Aklaviketone (C12423, C22H18O8)
- Aklavinone (C12424, C22H20O8)

## Substrate-product pairs
- NADPH / NADP+ (RC00001)
- Aklaviketone / Aklavinone (RC00234)

## Pathways
- Biosynthesis of type II polyketide products (map01057)
- Metabolic pathways (map01100)
- Biosynthesis of secondary metabolites (map01110)

## Modules
- Nogalavinone/aklavinone biosynthesis, deoxynogalonate/deoxyaklanonate => nogalavinone/aklavinone (M00781)

## Enzymes
- aklaviketone reductase (EC 1.1.1.362)

## Orthologs
- nogalaviketone/aklaviketone reductase (snoaF, dnrE, K15944)

## Cross-references
- RHEA: 37414
